Human pathway of assembly of lipoyl moieties on its cognate proteins
Progress in the Enzymology of the Mitochondrial Diseases of Lipoic Acid Requiring Enzymes. John E. Cronan. Front Genet. 2020;11:510. PMC7253636, FIGURE 1

The human pathway of assembly of lipoyl moieties on its cognate proteins. LIPT2 utilizes octanoyl-ACP synthesized by the mitochondrial fatty acid synthesis system to modify GCSH. The reaction proceeds via a LIPT2 acyl enzyme intermediate as shown. The octanoyl-GCSH is then converted to lipoyl-GCSH by LIAS catalyzed sulfur insertion. LIPT1 then transfers the lipoyl moiety from GCSH to form an acyl enzyme intermediate. This in turn is attacked by a specific lysine reside of the lipoyl domain (LD) of the N-termini of the E2 subunits of the dehydrogenases or GCSH to give the active modified enzymes.

Automatic matches of the figure's words to Homo sapiens gene names (unchecked): GCSH, LIPT2, LIAS, LIPT1
